Data on one enzyme class from the literature (BRENDA) (part 2 of 3)

Cheng, W.H.; Chiang, M.H.; Hwang, S.G.; Lin, P.C. Antagonism between abscisic acid and ethylene in Arabidopsis acts in parallel with the reciprocal regulation of their metabolism and signaling pathways (2009), Plant Mol. Biol., 71, 61-80.
Organisms: Arabidopsis thaliana
Natural substrates and products: different mutants: mutations in genes involved in the ethylene signal transduction pathway and a mutation at the start of exon 2
Activators (+): abscisic acid
Inhibitors (-): about 4.8fold reduced expression in Arabidopsis thaliana mutant aba2 with a mutation at the start of exon 2; about 5.6fold reduced expression in Arabidopsis thaliana mutant etr1 with altered gene expression of the ethylene signal transduction pathway
Source tissue: seedling

Todoroki, Y.; Aoyama, H.; Hiramatsu, S.; Shirakura, M.; Nimitkeatkai, H.; Kondo, S.; Ueno, K.; Mizutani, M.; Hirai, N. Enlarged analogues of uniconazole, new azole containing inhibitors of ABA 8-hydroxylase CYP707A (2009), Bioorg. Med. Chem. Lett., 19, 5782-5786.
Organisms: Arabidopsis thaliana
Substrates and products: (+)-abscisic acid + [reduced NADPH-hemoprotein reductase] + O2 -> 8'-hydroxyabscisate + [oxidized NADPH-hemoprotein reductase] + H2O
Inhibitors (-): (1E)-1-[4-(4-butyl-1H-1,2,3-triazol-1-yl)phenyl]-4,4-dimethyl-2-(1H-1,2,4-triazol-1-yl)pent-1-en-3-ol (0.01 mM, inhibits by 100%); (1E)-1-[4-(4-heptyl-1H-1,2,3-triazol-1-yl)phenyl]-4,4-dimethyl-2-(1H-1,2,4-triazol-1-yl)pent-1-en-3-ol (0.01 mM, inhibits by 96%); (1E)-1-[4-[4-(1-hydroxybutyl)-1H-1,2,3-triazol-1-yl]phenyl]-4,4-dimethyl-2-(1H-1,2,4-triazol-1-yl)pent-1-en-3-ol (0.01 mM, inhibits by 92%); (1E)-1-[4-[4-(1-hydroxyethyl)-1H-1,2,3-triazol-1-yl]phenyl]-4,4-dimethyl-2-(1H-1,2,4-triazol-1-yl)pent-1-en-3-ol (0.01 mM, inhibits by 77%); (1E)-1-[4-[4-(hydroxymethyl)-1H-1,2,3-triazol-1-yl]phenyl]-4,4-dimethyl-2-(1H-1,2,4-triazol-1-yl)pent-1-en-3-ol (0.01 mM, inhibits by 83%); (1E)-4,4-dimethyl-1-[4-(4-nonyl-1H-1,2,3-triazol-1-yl)phenyl]-2-(1H-1,2,4-triazol-1-yl)pent-1-en-3-ol (0.01 mM, inhibits by 100%); (1E)-4,4-dimethyl-1-[4-(4-pentadecyl-1H-1,2,3-triazol-1-yl)phenyl]-2-(1H-1,2,4-triazol-1-yl)pent-1-en-3-ol (0.01 mM, inhibits by 54%); (1E)-4,4-dimethyl-1-[4-(4-propyl-1H-1,2,3-triazol-1-yl)phenyl]-2-(1H-1,2,4-triazol-1-yl)pent-1-en-3-ol (0.01 mM, inhibits by 92%); (1E)-4,4-dimethyl-2-(1H-1,2,4-triazol-1-yl)-1-[4-(4-tridecyl-1H-1,2,3-triazol-1-yl)phenyl]pent-1-en-3-ol (0.01 mM, inhibits by 95%); (1E)-4,4-dimethyl-2-(1H-1,2,4-triazol-1-yl)-1-[4-(4-undecyl-1H-1,2,3-triazol-1-yl)phenyl]pent-1-en-3-ol (0.01 mM, inhibits by 100%); 4-(1-[4-[(1E)-3-hydroxy-4,4-dimethyl-2-(1H-1,2,4-triazol-1-yl)pent-1-en-1-yl]phenyl]-1H-1,2,3-triazol-4-yl)butanoic acid (0.01 mM, inhibits by 63%); S-UNI (inhibits by 100%)
Ki: 0.00001 mM for S-UNI; 0.000195 mM for 4-(1-[4-[(1E)-3-hydroxy-4,4-dimethyl-2-(1H-1,2,4-triazol-1-yl)pent-1-en-1-yl]phenyl]-1H-1,2,3-triazol-4-yl)butanoic acid
KM: 0.0034 mM for (+)-abscisic acid
Cloning: a truncated CYP707A3 (707A3d28), which lacks the putative membrane-spanning segment of the N-terminus (residues 328) coexpressed in Escherichia coli strain BL21 with Arabidopsis P450 reductase

Liu, Y.; Shi, L.; Ye, N.; Liu, R.; Jia, W.; Zhang, J. Nitric oxide-induced rapid decrease of abscisic acid concentration is required in breaking seed dormancy in Arabidopsis (2009), New Phytol., 183, 1030-1042.
Organisms: Arabidopsis thaliana
Substrates and products: (+)-abscisic acid + [reduced NADPH-hemoprotein reductase] + O2 -> 8'-hydroxyabscisate + [oxidized NADPH-hemoprotein reductase] + H2O
Function: physiological function (CYP707A1 mutant shows similar phenotype to wild-type in freshly harvested or after-ripen seeds. Seeds of CYP707A1 mutant has its dormancy entirely broken 18 d after ripening. NO enhances the tolerance to abscisic acid in CYP707A1 mutant during germination. Abscisic acid concentrations decrease rapidly during the first 12 h in CYP707A1 mutant. NO enhances the tolerance to abscisic acid in CYP707A1 mutant); physiological function (CYP707A2 plays a major role in abscisic acid catabolism during the first stage of imbibition. CYP707A2 is involved in NO-induced dormancy break. CYP707A2 mutant shows a strong dormancy in freshly harvested seeds. CYP707A2 mutant still maintains strong dormancy until 30 d. NO does not enhance the tolerance to abscisic acid in CYP707A2 mutant during germination); physiological function (CYP707A3 mutant shows similar phenotype to wild-type in freshly harvested or after-ripen seeds, with the seeds of CYP707A3 mutant having a slightly higher germination rate than the wild-type. Seeds of CYP707A3 mutant has its dormancy entirely broken 18 d after ripening. NO enhances the tolerance to abscisic acid in CYP707A3 mutant during germination)
Expression: down-regulated (transcription decreases to a lower level after 12 h of imbibition); up-regulated (transcription increases during the first 6 h of imbibition)
Source tissue: seed; seed (CYP707A2 transcription is much higher than the other CYP707A genes); seed (CYP707A4 transcription is the lowest of the CYP707A genes)

Zhu, G.; Ye, N.; Zhang, J. Glucose-induced delay of seed germination in rice is mediated by the suppression of ABA catabolism rather than an enhancement of ABA biosynthesis (2009), Plant Cell Physiol., 50, 644-651.
Organisms: Oryza sativa
Inhibitors (-): diniconazole (potent competitive inhibitor, decreases seed germination rate by 65.6% at 36 h of imbibition)
Expression: down-regulated (expression of ABA8ox genes, especially ABA8ox2 and ABA8ox3, is sensitively suppressed in the presence of exogenously supplied glucose, leading to delay of germination); up-regulated (expression of ABA8ox3 encoding ABA 8'-hydroxylase is significantly increased during the first 6 h of imbibition)
Source tissue: seed (expression of ABA8ox3 is greatest among the three ABA8ox genes, while ABA8ox1 is hardly detected during germination)

Okamoto, M.; Tanaka, Y.; Abrams, S.R.; Kamiya, Y.; Seki, M.; Nambara, E. High humidity induces abscisic acid 8-hydroxylase in stomata and vasculature to regulate local and systemic abscisic acid responses in Arabidopsis (2009), Plant Physiol., 149, 825-834.
Organisms: Arabidopsis thaliana
Substrates and products: (S)-abscisate + [reduced NADPH-hemoprotein reductase] + O2 -> 8'-hydroxyabscisate + [oxidized NADPH-hemoprotein reductase] + H2O
Activators (+): high humidity reduces the abscisic acid levels by the activation of CYP707A1 and CYP707A3
Function: physiological function (CYP707A1 and CYP707A3 are involved in stomatal opening in response to high humidity. Cyp707a1 and cyp707a3 mutants display lower stomatal conductance under turgid conditions (relative humidity 60%) than the wild-type. Cyp707a3 mutant exhibits high abscisic acid levels even after transferring to high-humidity conditions, whereas, under similar conditions, the cyp707a1 mutant exhibits low abscisic acid levels comparable to the wild-type. Stomatal closure of the cyp707a1 mutant, but not cyp707a3 mutant, is abscisic acid hypersensitive when epidermal peel ias treated with exogenous abscisic acid. CYP707A3 reduces the amount of mobile abscisic acid in vascular tissues in response to high humidity, whereas CYP707A1 inactivates local abscisic acid pools inside the guard cells)
Expression: up-regulated (when wild-type plants are transferred to high-humidity conditions (relative humidity 90%), CYP707A1 and CYP707A3 transcript levels increase primarily in guard cells and vascular tissues, respectively)
Source tissue: guard cell (major site of CYP707A1 and CYP707A3 expression); shoot (CYP707A3 plays a major role in regulating abscisic acid levels, whereas CYP707A1 plays a minor role in regulating abscisic acid levels in shoots); stoma; vascular tissue (major site of CYP707A1 and CYP707A3 expression)
Cloning: promoter fragment of the translational start of each CYP707A amplified and cloned into pENTR/D-TOPO vector, cloned into the binary vector, pGWB3, with a recombination cassette for the expression of GUS-fused protein. Resulting plasmids electroporated into Agrobacterium strain GV3101, which is used to transform wild-type Arabidopsis accession Columbia plants

Barrero, J.M.; Talbot, M.J.; White, R.G.; Jacobsen, J.V.; Gubler, F. Anatomical and transcriptomic studies of the coleorhiza reveal the importance of this tissue in regulating dormancy in barley (2009), Plant Physiol., 150, 1006-1021.
Organisms: Hordeum vulgare
Substrates and products: (+)-abscisic acid + [reduced NADPH-hemoprotein reductase] + O2 -> 8'-hydroxyabscisate + [oxidized NADPH-hemoprotein reductase] + H2O
Activators (+): blue light does not affect ABA8'OH-1
Function: physiological function (important role for ABA8'OH-1 during early germination and in controlling dormancy in the coleorhiza)
Expression: up-regulated (ABA8'OH-1 is up-regulated in after-ripened tissues, highest expression in after-ripened coleorhiza)
Source tissue: after-ripened coleorhiza; plant embryo

Mialoundama, A.S.; Heintz, D.; Debayle, D.; Rahier, A.; Camara, B.; Bouvier, F. Abscisic acid negatively regulates elicitor-induced synthesis of capsidiol in wild tobacco (2009), Plant Physiol., 150, 1556-1566.
Organisms: Nicotiana plumbaginifolia
Substrates and products: (+)-abscisic acid + [reduced NADPH-hemoprotein reductase] + O2 -> 8'-hydroxyabscisate + [oxidized NADPH-hemoprotein reductase] + H2O
Expression: up-regulated (concomitant with the production of capsidiol is the induction of ABA 8'-hydroxylase in elicited plants. Expression of ABAH is induced in wild-type plants and in Npaba2 and Npaba1 mutants after cellulase treatment at time points corresponding to the expression of 5-epiaristolochene synthase and 5-epi-aristolochene hydroxylase and capsidiol synthesis)
Source tissue: leaf
Cloning: leaves from wild-type plants transfected with the expression plasmid NpABAH

Liu, Y.; Zhang, J. Rapid accumulation of NO regulates ABA catabolism and seed dormancy during imbibition in Arabidopsis (2009), Plant Signal. Behav., 4, 905-907.
Organisms: Arabidopsis thaliana
Substrates and products: (+)-abscisic acid + [reduced NADPH-hemoprotein reductase] + O2 -> 8'-hydroxyabscisate + [oxidized NADPH-hemoprotein reductase] + H2O
Activators (+): NO regulates seed dormancy and germination and such action needs CYP707As family's participation
Function: physiological function (CYP707A2 plays a major role in abscisic acid catabolism during the first stage of imbibition and regulates seeds dormancy. NO can break the dormancy of wild-type seeds, but it cannot break cyp707a2 mutant seed dormancy)
Source tissue: seed

Nitsch, L.M.; Oplaat, C.; Feron, R.; Ma, Q.; Wolters-Arts, M.; Hedden, P.; Mariani, C.; Vriezen, W.H. Abscisic acid levels in tomato ovaries are regulated by LeNCED1 and SlCYP707A1 (2009), Planta, 229, 1335-1346.
Organisms: Solanum lycopersicum
Substrates and products: (+)-abscisic acid + [reduced NADPH-hemoprotein reductase] + O2 -> 8'-hydroxyabscisate + [oxidized NADPH-hemoprotein reductase] + H2O
Activators (+): 4-chloroindole-3-acetic acid (auxin, stimulates); abscisic acid (stimulates); CYP707A1 is not affected by gibberellin 3 treatment, in contrast to pollination, which has a stimulating effect
Function: physiological function (CYP707A1 is most important for abscisic acid catabolism in pollinated ovaries. Transgenic plants, overexpressing CYP707A1, have reduced abscisic acid levels and exhibit abscisic acid-deficient phenotypes. Initiation of adventitious root growth on the stem of the CYP707A1 overexpression plants)
Expression: up-regulated (mRNA concentration of CYP707A1 strongly increases after pollination in whole ovaries. CYP707A1 mRNA levels are several 100fold upregulated after pollination, specifically in ovules/placenta and not in pericarp. CYP707A1 overexpression line has approximately 45fold higher mRNA levels than wild-type)
Source tissue: fruit; high level in plant placenta; pericarp (low level); plant ovary; plant ovule (high level)
Cloning: coding region (base 6-1,478) amplified and cloned in the Gateway entry vector pENTR/D-TOPO. CYP707A1 coding region recombined between the Cauliflower Mosaic Virus 35S promoter in the pGD625 vector and the NOPALINE SYNTHASE terminator. Transgenic plants generated by Agrobacterium tumefaciens-mediated transformation

Todoroki, Y.; Naiki, K.; Aoyama, H.; Shirakura, M.; Ueno, K.; Mizutani, M.; Hirai, N. Selectivity improvement of an azole inhibitor of CYP707A by replacing the monosubstituted azole with a disubstituted azole (2010), Bioorg. Med. Chem. Lett., 20, 5506-5509.
Organisms: Arabidopsis thaliana
Natural substrates and products: (+)-abscisic acid + [reduced NADPH-hemoprotein reductase] + O2 -> 8'-hydroxyabscisate + [oxidized NADPH-hemoprotein reductase] + H2O
Inhibitors (-): (1E)-1-(4-chlorophenyl)-2-[2-(hydroxymethyl)-1H-imidazol-1-yl]-4,4-dimethylpent-1-en-3-ol (31% inhibition at 0.01 mM); (1E)-1-(4-chlorophenyl)-2-[5-(hydroxymethyl)-1H-imidazol-1-yl]-4,4-dimethylpent-1-en-3-ol (95% inhibition at 0.01 mM); 1-[(1E)-1-(4-chlorophenyl)-3-ethoxy-4,4-dimethylpent-1-en-2-yl]-5-(ethoxymethyl)-1H-imidazole (62% inhibition at 0.01 mM); 1-[(1E)-1-(4-chlorophenyl)-3-hydroxy-4,4-dimethylpent-1-en-2-yl]-1H-imidazole-5-carbaldehyde (91% inhibition at 0.01 mM); 1-[(1E)-1-(4-chlorophenyl)-3-methoxy-4,4-dimethylpent-1-en-2-yl]-5-(methoxymethyl)-1H-imidazole (95% inhibition at 0.01 mM); methyl (2E)-3-[1-[(1E)-1-(4-chlorophenyl)-3-hydroxy-4,4-dimethylpent-1-en-2-yl]-1H-imidazol-5-yl]prop-2-enoate (98% inhibition at 0.01 mM); methyl (2Z)-3-[1-[(1E)-1-(4-chlorophenyl)-3-hydroxy-4,4-dimethylpent-1-en-2-yl]-1H-imidazol-5-yl]prop-2-enoate (100% inhibition at 0.01 mM); uniconazole
Ki: 0.00012 mM for methyl (2E)-3-[1-[(1E)-1-(4-chlorophenyl)-3-hydroxy-4,4-dimethylpent-1-en-2-yl]-1H-imidazol-5-yl]prop-2-enoate; 0.00016 mM for (1E)-1-(4-chlorophenyl)-2-[5-(hydroxymethyl)-1H-imidazol-1-yl]-4,4-dimethylpent-1-en-3-ol; 0.00019 mM for 1-[(1E)-1-(4-chlorophenyl)-3-methoxy-4,4-dimethylpent-1-en-2-yl]-5-(methoxymethyl)-1H-imidazole; 0.00022 mM for methyl (2Z)-3-[1-[(1E)-1-(4-chlorophenyl)-3-hydroxy-4,4-dimethylpent-1-en-2-yl]-1H-imidazol-5-yl]prop-2-enoate; 0.00024 mM for 1-[(1E)-1-(4-chlorophenyl)-3-hydroxy-4,4-dimethylpent-1-en-2-yl]-1H-imidazole-5-carbaldehyde
Cloning: CYP707A3, coexpression with Arabidopsis thaliana P450 reductase ATR2 in Escherichia coli

Okazaki, M.; Nimitkeatkai, H.; Muramatsu, T.; Aoyama, H.; Ueno, K.; Mizutani, M.; Hirai, N.; Kondo, S.; Ohnishi, T.; Todoroki, Y. Abscinazole-E1, a novel chemical tool for exploring the role of ABA 8-hydroxylase CYP707A (2011), Bioorg. Med. Chem., 19, 406-413.
Organisms: Arabidopsis thaliana
Natural substrates and products: (+)-abscisic acid + [reduced NADPH-hemoprotein reductase] + O2 -> 8'-hydroxyabscisate + [oxidized NADPH-hemoprotein reductase] + H2O
Inhibitors (-): (1E)-1-[4-(4-butyl-1H-1,2,3-triazol-1-yl)phenyl]-4,4-dimethyl-2-(1H-1,2,4-triazol-1-yl)pent-1-en-3-ol; (1E,3S)-1-(4-chlorophenyl)-4,4-dimethyl-2-(1H-1,2,4-triazol-1-yl)pent-1-en-3-ol (i.e. uniconazole); (E)-2-(2-((1-(4-(3-hydroxy-4,4-dimethyl-2-(1H-1,2,4-triazol-1-yl)pent-1-en-1-yl)phenyl)-1H-1,2,3-triazol-4-yl)methoxy)ethoxy)ethyl 4-methylbenzenesulfonate (i.e. abscinazole-E1, or UT1-E2Ts, or Abz-E1, a specific potent inhibitor of ABA 8'-hydroxylase, that is a weak inhibitor of ent-kaurene oxidase, CYP701A, EC 1.14.13.78, both in vitro and in vivo); abscinazole-F1; methyl (2E)-3-[1-[(1E)-1-(4-chlorophenyl)-3-hydroxy-4,4-dimethylpent-1-en-2-yl]-1H-imidazol-5-yl]prop-2-enoate
Ki: 0.000027 mM for (E)-2-(2-((1-(4-(3-hydroxy-4,4-dimethyl-2-(1H-1,2,4-triazol-1-yl)pent-1-en-1-yl)phenyl)-1H-1,2,3-triazol-4-yl)methoxy)ethoxy)ethyl 4-methylbenzenesulfonate (pH 7.25, 30°C, recombinant enzyme)
pH optimum: 7.25 (assay at)
Temperature optimum: 30 °C (assay at)
Cloning: CYP707A3, coexpression with Arabidopsis thaliana P450 reductase ATR2 in Escherichia coli

Ren, J.; Sun, L.; Wu, J.; Zhao, S.; Wang, C.; Wang, Y.; Ji, K.; Leng, P. Cloning and expression analysis of cDNAs for ABA 8'-hydroxylase during sweet cherry fruit maturation and under stress conditions (2010), J. Plant Physiol., 167, 1486-1493.
Organisms: Prunus avium, Prunus avium Hongdeng
Natural substrates and products: (+)-abscisic acid + [reduced NADPH-hemoprotein reductase] + O2 -> 8'-hydroxyabscisate + [oxidized NADPH-hemoprotein reductase] + H2O [Prunus avium, Prunus avium Hongdeng]
Function: metabolism (ABA 8'-hydroxylase is a key enzyme in the oxidative catabolism of abscisic acid. Endogenous abscisic acid content is modulated by a dynamic balance between biosynthesis and catabolism, which are regulated by NCED1 and CYP707As transcripts, respectively, during fruit maturation and under stress conditions, overview) [Prunus avium]; metabolism (ABA 8'-hydroxylase is a key enzyme in the oxidative catabolism of abscisic acid. Endogenous abscisic acid content is modulated by a dynamic balance between biosynthesis and catabolism, which are regulated by NCED1 and CYP707As transcripts, respectively, during fruit maturation and under stress conditions, overview. Application of abscisic acid induces the expression of CYP707A1-CYP707A3 as well as PacNCED1, encoding 9-cis-epoxycarotenoid dioxygenase, but downregulates the CYP707A4 transcript level. Expressions of CYP707A1 and CYP707A3 are strongly increased by water stress, while no significant differences in CYP707A2 and CYP707A4 expression are observed between dehydrated and control fruits) [Prunus avium]; physiological function (all four CYP707As are expressed at varying intensities throughout fruit development and appear to play overlapping roles in abscisic acid catabolism throughout sweet cherry fruit development) [Prunus avium]
Expression: down-regulated (application of abscisic acid suppresses the expression of CYP707A2. Expression of CYP707A2 is not significantly altered in dehydrated fruits compared to control fruits) [Prunus avium]; up-regulated (application of abscisic acid induces the expression of CYP707A1. Expression of CYP707A1 is strongly increased by water stress) [Prunus avium]; up-regulated (application of abscisic acid induces the expression of CYP707A2. Expression of CYP707A2 is not significantly altered in dehydrated fruits compared to control fruits) [Prunus avium]; up-regulated (application of abscisic acid induces the expression of CYP707A3. Expression of CYP707A3 is strongly increased by water stress) [Prunus avium]
Source tissue: fruit (all four CYP707As are expressed at varying intensities throughout sweet cherry fruit development, expression pattern of CYP707A1, overview) [Prunus avium]; fruit (all four CYP707As are expressed at varying intensities throughout sweet cherry fruit development, expression pattern of CYP707A2, overview) [Prunus avium]; fruit (all four CYP707As are expressed at varying intensities throughout sweet cherry fruit development, expression pattern of CYP707A3, overview) [Prunus avium]; fruit (all four CYP707As are expressed at varying intensities throughout sweet cherry fruit development, expression pattern of CYP707A4, overview) [Prunus avium]
Cloning: cDNA CYP707A1, DNA and amino acid sequence determination and analysis, phylogenetic tree [Prunus avium]; cDNA CYP707A2, DNA and amino acid sequence determination and analysis, phylogenetic tree [Prunus avium]; cDNA CYP707A3, DNA and amino acid sequence determination and analysis, phylogenetic tree [Prunus avium]; cDNA CYP707A4, DNA and amino acid sequence determination and analysis, phylogenetic tree [Prunus avium]

Chono, M.; Matsunaka, H.; Seki, M.; Fujita, M.; Kiribuchi-Otobe, C.; Oda, S.; Kojima, H.; Kobayashi, D.; Kawakami, N. Isolation of a wheat (Triticum aestivum L.) mutant in ABA 8-hydroxylase gene: effect of reduced ABA catabolism on germination inhibition under field condition (2013), Breed. Sci., 63, 104-115.
Organisms: Triticum aestivum
Natural substrates and products: (+)-abscisic acid + [reduced NADPH-hemoprotein reductase] + O2 -> 8'-hydroxyabscisate + [oxidized NADPH-hemoprotein reductase] + H2O
Cofactors: heme
Expression: up-regulated (the enzyme is highly expressed during seed development)

Suttle, J.C.; Lulai, E.C.; Huckle, L.L.; Neubauer, J.D. Wounding of potato tubers induces increases in ABA biosynthesis and catabolism and alters expression of ABA metabolic genes (2013), J. Plant Physiol., 170, 560-566.
Organisms: Solanum tuberosum
Natural substrates and products: (+)-abscisic acid + [reduced NADPH-hemoprotein reductase] + O2 -> phaseic acid + [oxidized NADPH-hemoprotein reductase] + H2O
Expression: up-regulated (3 h after tuber wounding, expression of isoforms CYP707A1 and CYP707A3 is increased more than 6fold and more than 69fold, respectively)
Source tissue: tuber

Sales, L.; Ohara, H.; Ohkawa, K.; Saito, T.; Todoroki, Y.; Srilaong, V.; Kondo, S. Salt tolerance in apple seedlings is affected by an inhibitor of ABA 8'-hydroxylase CYP707A (2017), J. Plant Growth Regul., 36, 643-650 .
Organisms: Malus domestica
Natural substrates and products: (+)-abscisate + [reduced NADPH-hemoprotein reductase] + O2 -> 8'-hydroxyabscisate + [oxidized NADPH-hemoprotein reductase] + H2O
Cofactors: cytochrome P-450; NADPH-hemoprotein reductase (A flavoprotein containing both FMN and FAD. This enzyme catalyses the transfer of electrons from NADPH, an obligatory two-electron donor, to microsomal P-450 monooxygenases, EC 1.14.14._)
Inhibitors (-): (1E,3R)-1-[4-(4-[[2-(2-butoxyethoxy)ethoxy]methyl]-1H-1,2,3-triazol-1-yl)phenyl]-4,4-dimethyl-2-(1H-1,2,4-triazol-1-yl)pent-1-en-3-ol ((-)-Abz-E2B); (1E,3S)-1-[4-(4-[[2-(2-butoxyethoxy)ethoxy]methyl]-1H-1,2,3-triazol-1-yl)phenyl]-4,4-dimethyl-2-(1H-1,2,4-triazol-1-yl)pent-1-en-3-ol ((+)-Abz-E2B)
Function: metabolism (hydroxylation at the 8'-position of abscisic acid appears to be the key step of abscisic acid catabolism, and this reaction is catalyzed by ABA 8'-hydroxylase); physiological function (hydroxylation at the 8'-position of abscisic acid appears to be the key step of abscisic acid catabolism, and this reaction is catalyzed by ABA 8'-hydroxylase)
Source tissue: leaf; seedling
Cloning: genes CYP707A1 and CYP707A2, quantitative real-time RT-PCR expression analysis

Cai, Y.; Zhu, P.; Liu, C.; Zhao, A.; Yu, J.; Wang, C.; Li, Z.; Huang, P.; Yu, M. Characterization and expression analysis of cDNAs encoding abscisic acid 8'-hydroxylase during mulberry fruit maturation and under stress conditions (2016), Plant Cell Tissue Organ Cult., 127, 237-249 .
Organisms: Morus notabilis
Natural substrates and products: (+)-abscisate + [reduced NADPH-hemoprotein reductase] + O2 -> 8'-hydroxyabscisate + [oxidized NADPH-hemoprotein reductase] + H2O
Cofactors: cytochrome P-450; cytochrome P450; NADPH-hemoprotein reductase (A flavoprotein containing both FMN and FAD. This enzyme catalyses the transfer of electrons from NADPH, an obligatory two-electron donor, to microsomal P-450 monooxygenases, EC 1.14.14._)
Inhibitors (-): uniconazole
Source tissue: fruit; leaf; expression profiles of isozyme genes during fruit development and under stress conditions are analyzed by quantitative reverse transcriptase polymerase chain reaction, detailed overview; expression profiles of isozyme genes during fruit development and under stress conditions are analyzed by quantitative reverse transcriptase polymerase chain reaction, detailed overview. During fruit development, the expression level of MaCYP707A3 is higher at the primary stage and then sharply declines to a lower level at the late stage; expression profiles of isozyme genes during fruit development and under stress conditions are analyzed by quantitative reverse transcriptase polymerase chain reaction, detailed overview. During fruit development, the expression level of MaCYP707A5 id higher at the primary stage and then sharply declines to a lower level at the late stage; expression profiles of isozyme genes during fruit development and under stress conditions are analyzed by quantitative reverse transcriptase polymerase chain reaction, detailed overview. During fruit development, the expression level of MaCYP707A6 is higher at the primary stage and then sharply declines to a lower level at the late stage; expression profiles of isozyme genes during fruit development and under stress conditions are analyzed by quantitative reverse transcriptase polymerase chain reaction, detailed overview. During fruit development, the expression levels of MaCYP707A1, is higher at the primary stage and then sharply declines to a lower level at the late stage. The expression of MaCYP707A1 in the fruit quickly declines at treatment with inhibitor uniconazole; seed
Cloning: gene MnCYP707A1, DNA and amino acid sequence determination and analysis, isozymes sequence comparions and phylogenetic analysis, quatitative RT-PCR enzyme expression analysis; gene MnCYP707A2, DNA and amino acid sequence determination and analysis, isozymes sequence comparions and phylogenetic analysis, quatitative RT-PCR enzyme expression analysis; gene MnCYP707A3, DNA and amino acid sequence determination and analysis, isozymes sequence comparions and phylogenetic analysis, quatitative RT-PCR enzyme expression analysis; gene MnCYP707A4, DNA and amino acid sequence determination and analysis, isozymes sequence comparions and phylogenetic analysis, quatitative RT-PCR enzyme expression analysis; gene MnCYP707A5, DNA and amino acid sequence determination and analysis, isozymes sequence comparions and phylogenetic analysis, quatitative RT-PCR enzyme expression analysis; gene MnCYP707A6, DNA and amino acid sequence determination and analysis, isozymes sequence comparions and phylogenetic analysis, quatitative RT-PCR enzyme expression analysis

Arbona, V.; Zandalinas, S.I.; Manzi, M.; Gonzalez-Guzman, M.; Rodriguez, P.L.; Gomez-Cadenas, A. Depletion of abscisic acid levels in roots of flooded Carrizo citrange (Poncirus trifoliata L. Raf. x Citrus sinensis L. Osb.) plants is a stress-specific response associated to the differential expression of PYR/PYL/RCAR receptors (2017), Plant Mol. Biol., 93, 623-640 .
Organisms: Citrus sinensis x Citrus trifoliata
Natural substrates and products: (+)-abscisate + [reduced NADPH-hemoprotein reductase] + O2 -> 8'-hydroxyabscisate + [oxidized NADPH-hemoprotein reductase] + H2O
Cofactors: cytochrome P-450; NADPH-hemoprotein reductase (A flavoprotein containing both FMN and FAD. This enzyme catalyses the transfer of electrons from NADPH, an obligatory two-electron donor, to microsomal P-450 monooxygenases, EC 1.14.14._)
Function: metabolism (comparison of abscisic acid (ABA) metabolism and signaling in roots of flooded and water stressed plants of Carrizo citrange reveals that the hormone depletion is linked to the upregulation of CsAOG, involved in abscisic acid glycosyl ester (ABAGE) synthesis, and to a moderate induction of catabolism (CsCYP707A, an ABA 8'-hydroxylase) and buildup of dehydrophaseic acid (DPA). Drought strongly induces both ABA biosynthesis and catabolism (CsNCED1, 9-cis-neoxanthin epoxycarotenoid dioxygenase1, and CsCYP707A) rendering a significant hormone accumulation. In roots of flooded plants, restoration of control abscisic acid levels after stress release is associated to the upregulation of CsBGLU18 (an abscisic acid beta--glycosidase) that cleaves ABAGE); physiological function (abscisic acid catabolism is represented by the induction of abscisic acid 8'-hydroxylase CYP707A1, which catalyzes the production of phaseic acid)
Expression: down-regulated (drought represses CsCYP707A expression 11.1 times with respect to control values. CsCYP707A1 expression slightly increases in roots of citrus subjected to soil flooding whereas it strongly decreases in response to water deficit); up-regulated (moderate induction of CsCYP707A by depletion of abscisic acid, strong induction by drought of both abscisic acid biosynthesis and catabolism, i.e. CsNCED1, 9-cis-neoxanthin epoxycarotenoid dioxygenase1, and CsCYP707A. Soil flooding induces a 2.5fold increase in CsCYP707A expression with respect to control values. Stress release in soil-flooded seedlings reduces CsCYP707A expression to control values but rewatering induces its expression up to 4.2fold. CsCYP707A1 expression slightly increases in roots of citrus subjected to soil flooding whereas it strongly decreases in response to water deficit)
Source tissue: root
Cloning: gene cyp707A1, quantitative RT-PCR expression analysis

Son, S.; Chitnis, V.R.; Liu, A.; Gao, F.; Nguyen, T.N.; Ayele, B.T. Abscisic acid metabolic genes of wheat (Triticum aestivum L.) identification and insights into their functionality in seed dormancy and dehydration tolerance (2016), Planta, 244, 429-447 .
Organisms: Triticum aestivum
Natural substrates and products: (+)-abscisate + [reduced NADPH-hemoprotein reductase] + O2 -> 8'-hydroxyabscisate + [oxidized NADPH-hemoprotein reductase] + H2O
Cofactors: cytochrome P-450; NADPH-hemoprotein reductase (A flavoprotein containing both FMN and FAD. This enzyme catalyses the transfer of electrons from NADPH, an obligatory two-electron donor, to microsomal P-450 monooxygenases, EC 1.14.14._)
Function: evolution (the enzyme is a member of the CYP707A family); malfunction (deletion in TaABA8'OH1 leads to increased abscisic acid level in the spikes and therefore increased drought sensitivity, phenotype, overview. Germination of the cyp707a1 cyp707a2 seeds appear not to be affected by the cold treatment, which induces early germination phenotype in the control wild-type and TaCYP707A1B-C seeds of transgenic Arabidospis thaliana, similar rate of transpirational water loss between the wild-type and mutant TaNCED2A-OE, cyp707a1/cyp707a2 and TaCYP707A1B-C lines during the entire period of dehydration); metabolism (biosynthesis and catabolism of abscisic acid (ABA) in plants are primarily regulated by 9-cis-epoxycarotenoid dioxygenases (NCEDs) and ABA 8'-hydroxylase (ABA8'OH), respectively); physiological function (the abscisic acid catabolic enzyme ABA8'OH is encoded by members of the cytochrome P450 monooxygenase 707A (CYP707A) gene family, which play important roles in regulating seed abscisic acid level during seed development and therefore dormancy. Role of the B genome copy of the cytochrome P450 monooxygenase 707A1 (CYP707A1) gene of hexaploid wheat (TaCYP707A1B), which encodes ABA8'OH, in regulating seed dormancy and leaf dehydration tolerance)
Source tissue: seedling (spatiotemporal expression pattern of TaCYP707A1B gene in hexaploid wheat); silique (CYP707A1 transcripts are highly abundant in the silique)
Variants: generation of Tricticum aestivum mutant lines cyp707a1, cyp707a2, and cyp707a1/cyp707a2, phenotypes, overview
Cloning: gene TaCYP707A1B, cloning from seedlings, expression analysis, ectopic expression of genes TaNCED2A and TaCYP707A1B in Arabidopsis thaliana Col-0 ecotype, using Agrobacterium tumefaciens AGL1 transformation method, results in altered seed abscisic acid level and dormancy with no effect on leaf abscisic acid content and transpirational water loss, phenotypes, overview. Quantitative and semiquantitative real-time and RT-PCR expression analysis

Enzyme: EC 1.14.14.137: (+)-abscisic acid 8'-hydroxylase.
Cheng 2009, Protein: CYP707A2 (O81077)
Cheng 2009, Names used: ABA 8'-hydroxylase; abscisic acid 8'-hydroxylase; CYP707A2
Todoroki 2009b, Names used: ABA 8'-hydroxylase; abscisic acid 8'-hydroxylase; CYP707A3
Liu 2009a, Protein: CYP707A2 (O81077), CYP707A1 (Q949P1), CYP707A3 (Q9FH76), CYP707A4 (Q9LJK2)
Liu 2009a, Names used: (+)-abscisic acid 8'-hydroxylase; CYP707A1; CYP707A2; CYP707A3; CYP707A4
Zhu 2009, Names used: ABA 8'-hydroxylase
Okamoto 2009, Names used: abscisic acid 8'-hydroxylase; CYP707A1; CYP707A3
Barrero 2009, Names used: ABA 8'-hydroxylase; ABA8'OH-1
Mialoundama 2009, Names used: ABA 8'-hydroxylase; ABAH
Liu 2009b, Names used: (+)-abscisic acid 8'-hydroxylase; CYP707A2
Nitsch 2009, Protein: CYP707A1 (A9QNE7)
Nitsch 2009, Names used: (+)ABA 8'-hydroxylase; CYP707A1
Todoroki 2010, Names used: ABA 8'-hydroxylase; abscisic acid 8'-hydroxylase; CYP707A
Okazaki 2011, Names used: ABA 8'-hydroxylase; abscisic acid 8'-hydroxylase; CYP707A
Ren 2010, Protein: CYP707A1 (E3TB04), CYP707A2 (E3TB05), CYP707A4 (E3TB06), CYP707A3 (E3TB07) (CYP707A1 (E3TB04): CYP707A1; four cDNAs CYP707A1-CYP707A4 encoding ABA 8'-hydroxylase; CYP707A2 (E3TB05): CYP707A2; four cDNAs CYP707A1-CYP707A4 encoding ABA 8'-hydroxylase; CYP707A4 (E3TB06): CYP707A4; four cDNAs CYP707A1-CYP707A4 encoding ABA 8'-hydroxylase; CYP707A3 (E3TB07): CYP707A3; four cDNAs CYP707A1-CYP707A4 encoding ABA 8'-hydroxylase) [Prunus avium, Prunus avium Hongdeng]
Ren 2010, Names used: ABA 8'-hydroxylase [Prunus avium]; CYP707A1 [Prunus avium]; CYP707A2 [Prunus avium]; CYP707A3 [Prunus avium]; CYP707A4 [Prunus avium]
Chono 2013, Protein: TaABA8'OH1-B (B8QBY2), LOC123128115 (R4WUP9), TaABA8'OH1-D (R4X4I5) (TaABA8'OH1-B (B8QBY2): isoform TaABA8'OH1-B; cultivars Chinese Spring, Norin 61, Tamaizumi, TM1833, Hayakomugi, and Shinchunaga; LOC123128115 (R4WUP9): isoform TaABA8'OH1-A; cultivars Chinese Spring, Norin 61, Tamaizumi, TM1833, Hayakomugi, and Shinchunaga; TaABA8'OH1-D (R4X4I5): isoform TaABA8'OH1-D; cultivars Chinese Spring, Norin 61, Tamaizumi, TM1833, Hayakomugi, and Shinchunaga)
Chono 2013, Names used: ABA 8'-hydroxylase; ABA8'OH1-A (isoform); ABA8'OH1-B (isoform); ABA8'OH1-D (isoform)
Suttle 2013, Names used: ABA-8'-hydroxylase; ABA-8-OH; CYP707A1 (isoform); CYP707A3 (isoform)
Sales 2017, Protein: CYP707A (F1T0M7) (cv. Fuji)
Sales 2017, Names used: ABA 8'-hydroxylase; CYP707A; MdCYP707A
Cai 2016, Protein: L484_025277 (W9S4Y0), L484_006346 (W9SAM9), L484_008779 (W9SJA3), L484_027528 (W9SMK4), L484_017886 (W9SPF5), L484_021936 (W9ST04) (L484_025277 (W9S4Y0): cv. Jialing No. 40, grown in the mulberry garden of Southwest University, Chongqing, China, and cv. Guiyou No. 62; L484_006346 (W9SAM9): cv. Jialing No. 40, grown in the mulberry garden of Southwest University, Chongqing, China, and cv. Guiyou No. 62; L484_008779 (W9SJA3): cv. Jialing No. 40, grown in the mulberry garden of Southwest University, Chongqing, China, and cv. Guiyou No. 62; L484_027528 (W9SMK4): cv. Jialing No. 40, grown in the mulberry garden of Southwest University, Chongqing, China, and cv. Guiyou No. 62; L484_017886 (W9SPF5): cv. Jialing No. 40, grown in the mulberry garden of Southwest University, Chongqing, China, and cv. Guiyou No. 62; L484_021936 (W9ST04): cv. Jialing No. 40, grown in the mulberry garden of Southwest University, Chongqing, China, and cv. Guiyou No. 62)
Cai 2016, Names used: abscisic acid 8'-hydroxylase; CYP707A; L484_006346; L484_008779; L484_017886; L484_021936; L484_025277; L484_027528; MnCYP707A1; MnCYP707A2; MnCYP707A3; MnCYP707A4; MnCYP707A5; MnCYP707A6
Arbona 2017, Protein: Poncirus trifoliata x Citrus sinensis
Arbona 2017, Names used: ABA 8'-hydroxylase
Son 2016, Protein: TaABA8'OH1-B (B8QBY2) (cv. AC Domain)
Son 2016, Names used: ABA 8'-hydroxylase; ABA8'OH; CYP707A1; cytochrome P450 monooxygenase 707A1; TaABA8'OH1; TaCYP707A1B